Mirlet7b (MGI:MGI:2676794)
GO-CAM causal activity model. Organism: Mus musculus.

Annotated activities:
- Mirlet7b acts causally upstream of or within response to bacterium [PMID 24205035]
- Mirlet7b acts causally upstream of or within ossification [PMID 25751060]
- Mirlet7b acts causally upstream of or within embryo implantation [PMID 18556655]
- Mirlet7b acts causally upstream of or within mRNA catabolic process [PMID 22844247]
- Mirlet7b acts causally upstream of or within miRNA-mediated gene silencing by inhibition of translation (occurs in heart; input Rbfox2) [PMID 32109384]
- Mirlet7b acts causally upstream of or within response to oxygen levels [PMID 18723672]
- Mirlet7b acts causally upstream of or within BMP signaling pathway [PMID 19520079]
- Mirlet7b acts causally upstream of or within miRNA-mediated post-transcriptional gene silencing [PMID 23152446]
Other statements:
- Mirlet7b (part of RISC complex) [PMID 23185045]